StAR-related lipid transfer protein 5 (gene STARD5, UniProt A1A4M6, BMDBP02129)

Organism: Bos taurus
Type: enzyme
Specific function: May be involved in the intracellular transport of sterols or other lipids. May bind cholesterol or other sterols (By similarity).

Associated metabolites:
Cholesterol